trimethylarsine (Homo sapiens): relations recorded in HumanCyc
These relations were computed from reaction records, so a cited paper may support only one of the underlying steps.

trimethylarsine is used to produce trimethylarsine oxide.
trimethylarsine reacts with hydrogen peroxide.